RHEA:33423: protein-N(pi)-phosphohistidine--N,N'-diacetylchitobiose phosphotransferase

Enzyme classification: EC 2.7.1.196, protein-N(pi)-phosphohistidine--N,N'-diacetylchitobiose phosphotransferase
Equation: N,N'-diacetylchitobiose(out) + N(pros)-phospho-L-histidyl-[protein] = diacetylchitobiose-6'-phosphate(in) + L-histidyl-[protein]
Left side:
- N,N'-diacetylchitobiose (outside): CHEBI:28681; formula C16H28N2O11, charge 0; SMILES CC(=O)N[C@H]1[C@H](O[C@H]2[C@H](O)[C@@H](NC(C)=O)C(O)O[C@@H]2CO)O[C@H](CO)[C@@H](O)[C@@H]1O
- N(pros)-phospho-L-histidyl-[protein]: GENERIC:9746; reactive part N(pros)-phospho-L-histidine residue (CHEBI:64837)
Right side:
- diacetylchitobiose-6'-phosphate [diacetylchitobiose-6'-phosphate(2−)] (inside): CHEBI:64883; formula C16H27N2O14P, charge -2; SMILES CC(=O)N[C@H]1[C@H](O[C@H]2[C@H](O)[C@@H](NC(C)=O)C(O)O[C@@H]2CO)O[C@H](COP(=O)([O-])[O-])[C@@H](O)[C@@H]1O
- L-histidyl-[protein]: GENERIC:9745; reactive part L-histidine residue (CHEBI:29979)
Reaction SMILES (left to right): CC(=O)N[C@H]1[C@H](O[C@H]2[C@H](O)[C@@H](NC(C)=O)C(O)O[C@@H]2CO)O[C@H](CO)[C@@H](O)[C@@H]1O.*N[C@@H](CC1=CN=CN1P(=O)([O-])[O-])C(*)=O>>CC(=O)N[C@H]1[C@H](O[C@H]2[C@H](O)[C@@H](NC(C)=O)C(O)O[C@@H]2CO)O[C@H](COP(=O)([O-])[O-])[C@@H](O)[C@@H]1O.*N[C@@H](CC1=CNC=N1)C(*)=O
Status: approved, transport across a membrane, chemically balanced.
Cross-references: EcoCyc TRANS-RXN-155B; MetaCyc TRANS-RXN-155B; KEGG R11170

Enzymes curated in Swiss-Prot (3 proteins, 3 organisms):
- Escherichia coli (strain K12): chbB, PTS system N,N'-diacetylchitobiose-specific EIIB component (P69795; experimental; PMID:10913117, PMID:10913119)
- Escherichia coli O157:H7: chbB, PTS system N,N'-diacetylchitobiose-specific EIIB component (P69830; by similarity)
- Escherichia coli O6:H1 (strain CFT073 / ATCC 700928 / UPEC): chbB, PTS system N,N'-diacetylchitobiose-specific EIIB component (P69796; by similarity)

Literature: PMID:2092358, PMID:10913117, PMID:10913119, PMID:10913118
